Organism: Homo sapiens

Regulation collected from pathway and interaction resources:
- IKZF1 (DNA-binding protein Ikaros) represses transcription of [this gene product] [ExTRI, NTNU.Curated; PMID 11387214, 17363301]
- IKZF3 (Zinc finger protein Aiolos) represses transcription of [this gene product] [ExTRI, NTNU.Curated; PMID 11387214]
- RUNX1 (Runt-related transcription factor 1) induces transcription of [this gene product] [PAZAR, Pavlidis2021, DoRothEA confidence D; PMID 20385820]
- Binding partners, no direction known: [this gene product] [HINT, HPRD; PMID 17431183, 11976493]

Intercellular roles and location: ecm, extracellular, intracellular, secreted, transmembrane

Target: IGLL1
Identifier: P15814
Protein name: Immunoglobulin lambda-like polypeptide 1